Reaction: H2O + Tributyrin <-> Butanoate + Dibutyrylglycerol (SABIO-RK)
MetaNetX Reaction: MNXR117339
MetaCyc Reaction: RXN-12086

Alicyclobacillus acidocaldarius: carboxylesterase (EC 3.1.1.1), Q7SIG1. Source: Substrate specificity and kinetic properties of enzymes belonging to the hormone-sensitive lipase family: comparison with non-lipolytic and lipolytic carboxylesterases (PMID 16325466).
  - H2O + Tributyrin => Dibutyrylglycerol + Butanoate; pH 7, 25 °C; Km(Tributyrin) 7e-05 M, kcat 1290 s^-1
Archaeoglobus fulgidus: carboxylesterase (EC 3.1.1.1), AF_1716 (O28558). Source: Substrate specificity and kinetic properties of enzymes belonging to the hormone-sensitive lipase family: comparison with non-lipolytic and lipolytic carboxylesterases (PMID 16325466).
  - H2O + Tributyrin => Dibutyrylglycerol + Butanoate; pH 7, 25 °C; kcat 95 s^-1, Km(Tributyrin) 5e-05 M
Aspergillus niger: carboxylesterase (EC 3.1.1.1), estA (Q6ED33). Source: Substrate specificity and kinetic properties of enzymes belonging to the hormone-sensitive lipase family: comparison with non-lipolytic and lipolytic carboxylesterases (PMID 16325466).
  - Tributyrin + H2O => Butanoate + Dibutyrylglycerol; pH 7, 25 °C; kcat 20 s^-1
Bacillus subtilis: carboxylesterase (EC 3.1.1.1), lipA (O32129). Source: Substrate specificity and kinetic properties of enzymes belonging to the hormone-sensitive lipase family: comparison with non-lipolytic and lipolytic carboxylesterases (PMID 16325466).
  - Tributyrin + H2O => Dibutyrylglycerol + Butanoate; pH 7, 25 °C; Km(Tributyrin) 0.0004 M, kcat 100 s^-1
Cavia porcellus: carboxylesterase (EC 3.1.1.1), PNLIPRP2 (P81139). Source: Substrate specificity and kinetic properties of enzymes belonging to the hormone-sensitive lipase family: comparison with non-lipolytic and lipolytic carboxylesterases (PMID 16325466).
  - Tributyrin + H2O => Dibutyrylglycerol + Butanoate; tissue pancreas; pH 7, 25 °C; kcat 1500 s^-1, Km(Tributyrin) 0.00045 M
Escherichia coli: Carboxylic ester hydrolases (EC 3.1.1), aes (P23872). Source: An esterase from Escherichia coli with a sequence similarity to hormone-sensitive lipase (PMID 9576853).
  - Tributyrin + H2O => Dibutyrylglycerol + Butanoate; specific enz. activity 6.117e-05 mol s^-1 g^-1
Fusarium solani: carboxylesterase (EC 3.1.1.1). Source: Substrate specificity and kinetic properties of enzymes belonging to the hormone-sensitive lipase family: comparison with non-lipolytic and lipolytic carboxylesterases (PMID 16325466).
  - H2O + Tributyrin => Dibutyrylglycerol + Butanoate; recombinant; pH 7, 25 °C; kcat 130 s^-1, Km(Tributyrin) 0.00035 M
Homo sapiens: carboxylesterase (EC 3.1.1.1), PNLIP (P16233). Source: Substrate specificity and kinetic properties of enzymes belonging to the hormone-sensitive lipase family: comparison with non-lipolytic and lipolytic carboxylesterases (PMID 16325466).
  - H2O + Tributyrin => Dibutyrylglycerol + Butanoate; tissue pancreas; pH 7, 25 °C; Km(Tributyrin) 0.0004 M, kcat 7885 s^-1
Homo sapiens: carboxylesterase (EC 3.1.1.1), LIPE (Q05469). Source: Substrate specificity and kinetic properties of enzymes belonging to the hormone-sensitive lipase family: comparison with non-lipolytic and lipolytic carboxylesterases (PMID 16325466).
  - H2O + Tributyrin => Butanoate + Dibutyrylglycerol; recombinant; pH 7, 25 °C; kcat 18 s^-1, Km(Tributyrin) 0.0004 M
Mycobacterium tuberculosis: carboxylesterase (EC 3.1.1.1), nlhH (P9WK87). Source: Substrate specificity and kinetic properties of enzymes belonging to the hormone-sensitive lipase family: comparison with non-lipolytic and lipolytic carboxylesterases (PMID 16325466).
  - Tributyrin + H2O => Butanoate + Dibutyrylglycerol; pH 7, 25 °C; Km(Tributyrin) 5e-05 M
Rhizomucor miehei: carboxylesterase (EC 3.1.1.1), P19515. Source: Substrate specificity and kinetic properties of enzymes belonging to the hormone-sensitive lipase family: comparison with non-lipolytic and lipolytic carboxylesterases (PMID 16325466).
  - H2O + Tributyrin => Butanoate + Dibutyrylglycerol; pH 7, 25 °C; Km(Tributyrin) 0.00045 M, kcat 1080 s^-1
Sus scrofa: carboxylesterase (EC 3.1.1.1), Q29550. Source: Substrate specificity and kinetic properties of enzymes belonging to the hormone-sensitive lipase family: comparison with non-lipolytic and lipolytic carboxylesterases (PMID 16325466).
  - Tributyrin + H2O => Dibutyrylglycerol + Butanoate; tissue liver; pH 7, 25 °C; Km(Tributyrin) 5e-05 M, kcat 70 s^-1
Thermomyces lanuginosus: carboxylesterase (EC 3.1.1.1), LIP (O59952). Source: Substrate specificity and kinetic properties of enzymes belonging to the hormone-sensitive lipase family: comparison with non-lipolytic and lipolytic carboxylesterases (PMID 16325466).
  - Tributyrin + H2O => Butanoate + Dibutyrylglycerol; pH 7, 25 °C; Km(Tributyrin) 0.0005 M, kcat 2250 s^-1